PDC (phosducin)
Bos taurus, PhosphoSitePlus regulatory sites

Protein type: G protein regulator, misc.
UniProt: P19632

Modified sites with a known effect (1):
- K33 sumoylation: INDWRKFkLESEDSD | domain Phosducin | function: protein stabilization; molecular association, regulation; ubiquitination | process: signaling pathway regulation | protein binding: G-beta 4 (disrupted) | note: inhibits ubiquitination, regulates binding of G-beta-gamma to phosducin and G-protein-mediated signal transduction | PMID 16421094
